Ortholog: magnesium chelatase subunit I
KEGG ortholog K03405
Symbol: chlI, bchI
EC: 6.6.1.1

Reactions catalysed:
  ATP + Protoporphyrin + Magnesium cation + H2O <=> ADP + Orthophosphate + Magnesium protoporphyrin + 2 H+ (R03877)

Pathways:
  Porphyrin metabolism (map00860)
  Metabolic pathways (map01100)
  Biosynthesis of secondary metabolites (map01110)

Functional classification:
  Enzymes > 6. Ligases > 6.6  Forming nitrogen-metal bonds > 6.6.1  Forming coordination complexes > 6.6.1.1  magnesium chelatase

Genes in model organisms:
  Arabidopsis thaliana (thale cress): CHLI1, CHLI2
  Oryza sativa japonica (Japanese rice): CHL9
  Mycobacterium tuberculosis H37Rv: Rv0958
  Pseudomonas aeruginosa PAO1: PA2942
  Synechocystis sp. PCC 6803: chlI

Cross-references:
  COG: COG1239
  GO: 0016851

References:
  Jensen PE et al. Expression of the chlI, chlD, and chlH genes from the Cyanobacterium synechocystis PCC6803 in Escherichia coli and demonstration that the three cognate proteins are required for magnesium-protoporphyrin chelatase activity. J Biol Chem 271:16662-7 (1996) PMID:8663186
